Regulator: ME1
Type: protein
Organism: Homo sapiens
Identifier: P48163
Protein name: NADP-dependent malic enzyme

Targets:
ME1 up-regulates the quantity of NADPH(4-) (small molecule) by chemical modification. PMID 24769394
ME1 up-regulates the quantity of pyruvate (small molecule) by chemical modification. PMID 33064660
ME1 down-regulates the quantity of (S)-malate(2-) (small molecule) by chemical modification. PMID 33064660
ME1 down-regulates the quantity of NADP(3-) (small molecule) by chemical modification. PMID 33064660